RPL9P8 (Homo sapiens): relations recorded in Comparative Toxicogenomics Database
Pathway Commons computed the links between genes from records about chemicals. Many just mean that two genes share a chemical or a treatment in the cited papers.

RPL9P8 has its state changed by AQP7 [PMID 11972053, 32406909]; AQP9 [PMID 11972053, 19341753, 32406909]; AS3MT [PMID 28537708, 32406909]; CTSL [PMID 23968587, 32406909]; GSTO1 [PMID 16930657, 32406909]; PNP [PMID 12928150, 19248796, 32406909]; SLCO1B1 [PMID 16479312, 32406909].
RPL9P8 is affected by 1-chloro-2,4-dinitrobenzene; arsenite(3-) [PMID 32406909]; ribonucleotide.
RPL9P8 is in a complex with G3BP1.